OR6A2 (olfactory receptor, family 6, subfamily A, member 2)
Signalling relations curated in SPIKE. Organism: Homo sapiens.

Member of: Olfactory receptors-F6 (family)